Schematic illustration of the role of Panx3 in dental pulp inflammation
Pannexin3 inhibits TNF‐α‐induced inflammatory response by suppressing NF‐κB signalling pathway in human dental pulp cells. Fangfang Song, et al. J Cell Mol Med. 2017 Mar;21(3):444-455. PMC5323855, F7

Schematic illustration of the role of Panx3 in dental pulp inflammation. TNF‐α could down‐regulate the expression of Panx3 via activating proteasome pathway, meanwhile the NF‐κB might balance the effect. In addition, Panx3 could suppress NF‐κB signalling pathway, leading to inhibition of TNF‐α‐induced inflammatory response. The black lines indicate that the interactions have been clearly established in previous studies. The purple lines indicate the connection established in this study. MG132, a proteasome inhibitor; BAY 11‐7082, a NF‐κB inhibitor.

Candidate Homo sapiens genes, from OCR of the figure and alias matching: NFKB1, PANX3, TNF
